MNXR176226: SoxB

Reaction: sulfate + SoxZY-S-Thiocysteine = SoxZY-Thiocysteine-Sulfate + H2O
Not balanced or not checked.
Compounds:
- sulfate (MNXM58; chebi:16189), O4S, charge -2, SMILES O=S(=O)([O-])[O-]
- SoxZY-S-Thiocysteine (MNXM681521; seedM:cpd28183)
- SoxZY-Thiocysteine-Sulfate (MNXM681522; seedM:cpd28184)
- H2O (WATER; mnx:WATER), H2O, charge 0, SMILES [H]O[H]

The same reaction in each source database:
- ModelSEED rxn22262 (SoxB; RXN-11952.c): H2O + SoxZY-Thiocysteine-Sulfate = Sulfate + SoxZY-S-Thiocysteine
- ModelSEED rxn22263 (SoxB; RXN-11952.p): H2O + SoxZY-Thiocysteine-Sulfate = Sulfate + SoxZY-S-Thiocysteine
